Pathway figure: Hormonal Circadian Rhythms in Patients with Congenital Adrenal Hyperplasia: Identifying Optimal Monitoring Times and Novel Disease Biomarkers
Paper: Hormonal Circadian Rhythms in Patients with Congenital Adrenal Hyperplasia: Identifying Optimal Monitoring Times and Novel Disease Biomarkers. Miguel Debono, et al. Eur J Endocrinol. ;173(6):727-737. PMC4623929, Figure 1
Candidate Homo sapiens genes, from OCR of the figure and alias matching: AKR1C4

Caption: Normally, the principal route for adrenocortical androgen production is via the classic pathway (solid line arrows). In 21-hydroxylase deficiency, large amounts of 17OHP are converted to androstenedione via this classic pathway and these are the common biomarkers used in CAH to estimate disease control. Accumulating 17OHP can also be converted to pdione via an alternative route termed the backdoor pathway (dotted arrows). Androsterone is produced by both the classic and backdoor pathways. The end product for both pathways is ultimately dihydrotestosterone (DHT), the most potent androgen receptor agonist.
